# ZENTELLA_PUTATIVE-DELLA_4HR_DEX_DN

Organism: Arabidopsis thaliana
Source: PlantGSEA

Down-Putative DELLA-Regulated Genes 4hr in the DEX-(rga-D17) Dataset. (Table S4 PubmedID:17933900)

Genes (119):
- CYP71B2 (cytochrome P450, family 71, subfamily B, polypeptide 2)
- TCP11 (TCP family transcription factor)
- AT3G52870 (IQ calmodulin-binding motif family protein)
- GTR2 (Major facilitator superfamily protein)
- AXR3 (AUX/IAA transcriptional regulator family protein)
- AT5G12950 (proline-tRNA ligase (DUF1680))
- NAS3 (nicotianamine synthase 3)
- AT1G72430 (SAUR-like auxin-responsive protein family)
- AT5G22270 (uncharacterized protein)
- AT5G17700 (MATE efflux family protein)
- HA11 (H[+]-ATPase 11)
- CSLA03 (cellulose synthase-like A3)
- AT3G62820 (Plant invertase/pectin methylesterase inhibitor superfamily protein)
- AT4G15680 (Thioredoxin superfamily protein)
- AT1G49210 (RING/U-box superfamily protein)
- KCS12 (3-ketoacyl-CoA synthase 12)
- AT4G35750 (SEC14 cytosolic factor family protein / phosphoglyceride transfer family protein)
- XTH33 (xyloglucan:xyloglucosyl transferase 33)
- AT1G51805 (Leucine-rich repeat protein kinase family protein)
- KCS6 (3-ketoacyl-CoA synthase 6)
- TAA1 (uncharacterized protein)
- AT2G30930 (uncharacterized protein)
- RGF9 (root meristem growth factor)
- AT4G30670 (Putative membrane lipoprotein)
- NHL1 (NDR1/HIN1-like 1)
- SD1-13 (S-domain-1 13)
- KCS13 (3-ketoacyl-CoA synthase 13)
- ABCG19 (white-brown complex homolog 19)
- ATCSLA09 (Nucleotide-diphospho-sugar transferases superfamily protein)
- AT5G03120 (uncharacterized protein)
- FLA13 (FASCICLIN-like arabinogalactan protein 13 precursor)
- AT4G25830 (Uncharacterized protein family (UPF0497))
- NRT1.1 (nitrate transporter 1.1)
- HB6 (homeobox protein 6)
- CYP86A2 (cytochrome P450, family 86, subfamily A, polypeptide 2)
- AT5G55620 (uncharacterized protein)
- KCS14 (3-ketoacyl-CoA synthase 14)
- AT5G02540 (NAD(P)-binding Rossmann-fold superfamily protein)
- AT5G12960 (proline-tRNA ligase (DUF1680))
- KCS3 (3-ketoacyl-CoA synthase 3)
- MYB30 (myb domain protein 30)
- AT5G04860 (splicing factor 3A subunit)
- AT5G61660 (glycine-rich protein)
- AT1G29660 (GDSL-like Lipase/Acylhydrolase superfamily protein)
- SEP3 (K-box region and MADS-box transcription factor family protein)
- TBL45 (TRICHOME BIREFRINGENCE-LIKE 45)
- GAMT2 (gibberellic acid methyltransferase 2)
- ARL (ARGOS-like protein)
- CYP94C1 (cytochrome P450, family 94, subfamily C, polypeptide 1)
- AT2G16380 (Sec14p-like phosphatidylinositol transfer family protein)
- AT1G72180 (Leucine-rich receptor-like protein kinase family protein)
- ENODL2 (early nodulin-like protein 2)
- TMAC2 (AFP2 (ABI five-binding protein 2) family protein)
- ARR6 (response regulator 6)
- ANNAT4 (annexin 4)
- AT3G19030 (transcription initiation factor TFIID subunit 1b-like protein)
- AT1G33600 (Leucine-rich repeat (LRR) family protein)
- AT2G21180 (uncharacterized protein)
- AT1G78020 (senescence-associated family protein, putative (DUF581))
- AT4G01330 (Protein kinase superfamily protein)
- AT1G49200 (RING/U-box superfamily protein)
- ANTR2 (Major facilitator superfamily protein)
- MAX2 (RNI-like superfamily protein)
- ATL15 (RING/U-box superfamily protein)
- AT2G37540 (NAD(P)-binding Rossmann-fold superfamily protein)
- AT1G68585 (uncharacterized protein)
- RLP54 (receptor like protein 54)
- AT3G26450 (Polyketide cyclase/dehydrase and lipid transport superfamily protein)
- CML23 (calmodulin like 23)
- AT3G54200 (Late embryogenesis abundant (LEA) hydroxyproline-rich glycoprotein family)
- AT5G02890 (HXXXD-type acyl-transferase family protein)
- RPT2 (Phototropic-responsive NPH3 family protein)
- AT1G26920 (zinc finger CCHC domain protein)
- LACS3 (AMP-dependent synthetase and ligase family protein)
- CYP707A2 (cytochrome P450, family 707, subfamily A, polypeptide 2)
- AT4G17245 (RING/U-box superfamily protein)
- AT5G13400 (Major facilitator superfamily protein)
- AP2 (Integrase-type DNA-binding superfamily protein)
- TCP9 (TCP family transcription factor)
- AT5G12050 (rho GTPase-activating protein)
- NAC003 (NAC domain containing protein 3)
- AT5G44910 (Toll-Interleukin-Resistance (TIR) domain family protein)
- AT1G49220 (RING/U-box superfamily protein)
- GTL1 (GT-2-like 1)
- AT4G25620 (hydroxyproline-rich glycoprotein family protein)
- CCL (CCR-like protein)
- AT4G25610 (C2H2-like zinc finger protein)
- AT5G58660 (2-oxoglutarate (2OG) and Fe(II)-dependent oxygenase superfamily protein)
- TLP11 (tubby like protein 11)
- AT4G38840 (SAUR-like auxin-responsive protein family)
- AT2G39400 (alpha/beta-Hydrolases superfamily protein)
- IAA7 (indole-3-acetic acid 7)
- SGT1A (phosphatase-like protein)
- AT5G11420 (transmembrane protein, putative (Protein of unknown function, DUF642))
- AT1G75900 (GDSL-like Lipase/Acylhydrolase superfamily protein)
- HBI1 (basic helix-loop-helix (bHLH) DNA-binding superfamily protein)
- BGAL4 (beta-galactosidase 4)
- AT1G52190 (Major facilitator superfamily protein)
- GSTU27 (glutathione S-transferase tau 27)
- ASG8 (uncharacterized protein)
- ADF5 (actin depolymerizing factor 5)
- PUP10 (purine permease 10)
- G6PD3 (glucose-6-phosphate dehydrogenase 3)
- KAI2 (alpha/beta-Hydrolases superfamily protein)
- RAV1 (uncharacterized protein)
- CER3 (Fatty acid hydroxylase superfamily)
- GLK2 (GOLDEN2-like 2)
- AT1G61740 (Sulfite exporter TauE/SafE family protein)
- AT4G19530 (disease resistance protein (TIR-NBS-LRR class) family)
- BEE2 (BR enhanced expression 2)
- AOP1 (2-oxoglutarate (2OG) and Fe(II)-dependent oxygenase superfamily protein)
- BEE1 (BR enhanced expression 1)
- DND1 (Cyclic nucleotide-regulated ion channel family protein)
- SCAR4 (SCAR family protein 4)
- AT5G02760 (Protein phosphatase 2C family protein)
- AT2G21220 (SAUR-like auxin-responsive protein family)
- AtHB23 (homeobox protein 23)
- CYP71B7 (cytochrome P450, family 71 subfamily B, polypeptide 7)
- KCS19 (3-ketoacyl-CoA synthase 19)

Collection: Literature
